jam (ZFIN:ZDB-GENE-070117-2137)
GO-CAM causal activity model. Organism: Danio rerio.

Annotated activities:
- ZDB-GENE-070117-2137 acts causally upstream of or within heart contraction [PMID 9007249]
- ZDB-GENE-070117-2137 acts causally upstream of or within somite development [PMID 22713473]